COL21A1
Organism: Homo sapiens

Complexes listed under this subunit:
Collagen type XXI trimer: COL21A1 [ComplexPortal; PMID 17876790, 14755292, 1916105]